Hsd17b8 (MGI:MGI:95911)
GO-CAM causal activity model. Organism: Mus musculus.

Annotated activities:
- Hsd17b8 has estradiol 17-beta-dehydrogenase [NAD(P)+] activity [direct assay: PMID 9712896]
- Hsd17b8 acts causally upstream of or within estrogen metabolic process [direct assay: PMID 9712896]
- Hsd17b8 acts causally upstream of or within androgen metabolic process [direct assay: PMID 9712896]
- Hsd17b8 has testosterone dehydrogenase (NAD+) activity [direct assay: PMID 9712896]
Other statements:
- Hsd17b8 (located in membrane (part of liver)) [direct assay: PMID 8940387]
- Hsd17b8 (located in membrane (part of metanephros)) [direct assay: PMID 8940387]
- Hsd17b8 (located in mitochondrial envelope (part of liver)) [direct assay: PMID 8940387]
- Hsd17b8 (located in mitochondrial envelope (part of metanephros)) [direct assay: PMID 8940387]
- Hsd17b8 (located in mitochondrion (part of brain)) [high throughput direct assay: PMID 14651853]
- Hsd17b8 (located in mitochondrion (part of heart)) [high throughput direct assay: PMID 14651853]
- Hsd17b8 (located in mitochondrion (part of liver)) [high throughput direct assay: PMID 14651853]
- Hsd17b8 (located in mitochondrion (part of metanephros)) [high throughput direct assay: PMID 14651853]
- Hsd17b8 (located in mitochondrion) [high throughput direct assay: PMID 18614015]
- Hsd17b8 (located in plasma membrane (part of liver)) [direct assay: PMID 8940387]
- Hsd17b8 (located in plasma membrane (part of metanephros)) [direct assay: PMID 8940387]